Candidate Homo sapiens genes, from OCR of the figure and alias matching: SRC, KRAS, CDC42, RHOA, JUN

Caption: Noise initiates the production of ROS via release of Ca2+ from the endoplasmic reticulum and/or entry from extracellular fluid, which induces release of ROS from mitochondria, and by activation of NADPH oxidases. ROS can activate NF-κB, leading to the production of pro-inflammatory cytokines, and also κRas/cdc42/JNK pathway leading to the expression of stress and apoptosis genes. Pro-apoptotic factors further increase mitochondrial membrane permeability, leading to the release of additional ROS. The JNK pathway can be inhibited by the ERK MAPK or AKT, signaling molecules that can be activated by growth factors.
Paper: Cellular mechanisms of noise-induced hearing loss. Arwa Kurabi, et al. Hear Res. 2017 Jun;349:129-137. PMC6750278, Fig. 1
Pathway figure: Diagram illustrating damage processes and pathways thought to contribute to HC loss due to acoustic overexposure
